Organism: Coprinopsis cinerea (strain Okayama-7 / 130 / ATCC MYA-4618 / FGSC 9003) (Inky cap fungus) (Hormographiella aspergillata)

Member: Very-long-chain 3-oxoacyl-CoA reductase, gene CC1G_02019, UniProt A8N6B4, EC 1.1.1.330
  a very-long-chain (3R)-3-hydroxyacyl-CoA + NADP(+) = a very-long-chain 3-oxoacyl-CoA + NADPH + H(+) [RHEA:48680]
  Location: Endoplasmic reticulum membrane; Single-pass membrane protein
  Function: Component of the microsomal membrane bound fatty acid elongation system, which produces the 26-carbon very long-chain fatty acids (VLCFA) from palmitate. Catalyzes the reduction of the 3-ketoacyl-CoA intermediate that is formed in each cycle of fatty acid elongation. VLCFAs serve as precursors for ceramide and sphingolipids.
  Evidence for the pathway: by similarity

Pathway: fatty acid biosynthesis (lipid metabolism) in Coprinopsis cinerea (strain Okayama-7 / 130 / ATCC MYA-4618 / FGSC 9003) (Inky cap fungus) (Hormographiella aspergillata).
